Curated chemical-gene interactions, Comparative Toxicogenomics Database
Organism: Homo sapiens

The compound results in decreased activity of protein:
- KCNH2 (PMID 28551711)

Compound: dolasetron (MeSH C060344)
